Thyrostimulin thyroid-stimulating hormone complex
Organism: Homo sapiens
Complex Portal accession: CPX-7802

Glycoprotein hormone which binds and activates the thyroid-stimulating hormone receptor (P16473), leading to increased cAMP production. The lability of the complex has suggested an autocrine or paracrine role for the complex, rather than it acting as an endocrine factor.

Gene Ontology: thyrotropin-releasing hormone receptor binding (GO:0031531); adenylate cyclase-activating G protein-coupled receptor signaling pathway (GO:0007189); hormone activity (GO:0005179)

Components:
GPHB5 (Glycoprotein hormone beta-5, UniProt Q86YW7)
GPHA2 (Glycoprotein hormone alpha-2, UniProt Q96T91)

Reactome: R-HSA-8942407
Evidence: physical interaction evidence used in manual assertion (ECO:0000353); intact:EBI-11659827
References: PMID 12045258, PMID 34671318